Reaction: (1R)-Hydroxy-(2R)-glutathionyl-1,2-dihydronaphthalene <-> (1R)-Hydroxy-(2R)-N-acetyl-L-cysteinyl-1,2-dihydronaphthalene (SABIO-RK)